# puromycin biosynthesis protein Pur10
KEGG ortholog K12628
Symbol: pur10
EC: 1.-.-.-

[Reactions catalysed]
ATP + NAD+ <=> 3'-Keto-3'-deoxy-ATP + NADH + H+ (R05668)

[Pathways]
Biosynthesis of various antibiotics (map00998)
Metabolic pathways (map01100)
Biosynthesis of secondary metabolites (map01110)

[Modules]
Puromycin biosynthesis, ATP => puromycin (M00889)

[References]
Tercero JA et al. The biosynthetic pathway of the aminonucleoside antibiotic puromycin, as deduced from the molecular analysis of the pur cluster of Streptomyces alboniger. J Biol Chem 271:1579-90 (1996) PMID:8576156
